MED27 (mediator complex subunit 27)
Signalling relations curated in SPIKE. Organism: Homo sapiens.

- Interacts with: CDK19 (Y2H) [PMID 17145710]; MED14 (Y2H) [PMID 17145710]; MED26 (Y2H) [PMID 17145710]; MED10 (Y2H) [PMID 17145710]; MED29 (Y2H) [PMID 17145710]; MED9 (Y2H) [PMID 17145710]; MED19 (Y2H) [PMID 17145710]; MED22 (Y2H) [PMID 12584197, 17145710]